Glucose + ATP = glucose-6-phosphate + ADP
Signed pathway graph from Reactome. Organism: Homo sapiens.
Genes (3): HK1, HK2, HK3

- ATP activates or gives rise to (+) ADP; alpha-D-Glucose 6-phosphate
- alpha-D-Glucose activates or gives rise to (+) ADP; alpha-D-Glucose 6-phosphate
- HK1 activates or gives rise to (+) alpha-D-Glucose 6-phosphate
- alpha-D-Glucose 6-phosphate inhibits (-) ADP; alpha-D-Glucose 6-phosphate
- HK2 activates or gives rise to (+) ADP
- HK3 activates or gives rise to (+) ADP
- glucokinase activates or gives rise to (+) ADP